GLS (Homo sapiens): relations recorded in Comparative Toxicogenomics Database
Pathway Commons computed the links between genes from records about chemicals. Many just mean that two genes share a chemical or a treatment in the cited papers.

GLS catalyses a step that follows the step catalysed by FASN [PMID 18723500, 31040181]; TBC1D1 [PMID 18931681, 31040181].
GLS controls consumption of hexadecanoic acid [PMID 31040181].
GLS controls production of O-palmitoylcarnitine [PMID 31040181].
GLS has its expression controlled by ESR1 [PMID 27514991]; FGF2 [PMID 37664457]; MYC [PMID 27514991]; NOG [PMID 27188386].
GLS has its state changed by LONP1 [PMID 22493432].
GLS is affected by (-)-demecolcine [PMID 23649840]; (-)-epigallocatechin 3-gallate [PMID 22079256]; 17beta-estradiol [PMID 22574217, 27514991, 31614463]; 2,3,7,8-tetrachlorodibenzodioxine [PMID 19770486, 20106945, 21632981, 27562557, 34747641, 38013089]; 4,4'-sulfonyldiphenol [PMID 31601247]; 7,12-dimethyltetraphene [PMID 21527772]; Arsenic [PMID 19428935]; Arsenic Trioxide [PMID 20458559]; Bisphenol B [PMID 34186270]; Cuprizon [PMID 34122009]; FR900359 [PMID 37730182]; Heliotrine [PMID 26100227]; L-ascorbic acid [PMID 17639512]; N-benzyloxycarbonyl-L-leucyl-L-leucyl-L-leucinal [PMID 22493432]; Senkirkine [PMID 26100227]; Silver [PMID 26551752]; acrolein [PMID 32699268]; aflatoxin B1 [PMID 19770486, 21641981]; all-trans-retinoic acid [PMID 21934132]; alpha-pinene [PMID 32699268]; amphotericin B [PMID 28534445]; aristolochic acid A [PMID 33212167]; benzatropine [PMID 34122009]; benzo[a]pyrene [PMID 20106945, 21632981, 22316170, 26238291, 32234424, 34015484]; benzo[a]pyrene diol epoxide I [PMID 20018196, 26238291].
GLS is affected by bisphenol A [PMID 20170705, 25181051, 31601247, 32145629, 33670352, 37567409]; bisphenol F [PMID 34186270]; butanal [PMID 26079696]; cadmium atom [PMID 35301059]; caffeic acid [PMID 28576465]; calcitriol [PMID 16002434]; cisplatin [PMID 19561079, 27392435]; copper(II) sulfate [PMID 19549813]; coumestrol [PMID 19167446]; crocidolite asbestos [PMID 25351596]; cyclophosphamide [PMID 21527772]; cyclosporin A [PMID 22147139, 25562108, 27989131]; cytarabine [PMID 21198554]; dorsomorphin [PMID 27188386]; formaldehyde [PMID 20655997, 23649840]; geldanamycin [PMID 26705709]; genistein [PMID 26865667]; hydrogen peroxide [PMID 18951874, 20044591]; indometacin [PMID 16984733]; ivermectin [PMID 32959892]; lactacystin [PMID 22493432]; lead(0) [PMID 28903495]; menadione [PMID 20044591]; mercury dibromide [PMID 26272509, 27188386]; metformin [PMID 28576465].
GLS is affected by methotrexate [PMID 24449571]; methyl methanesulfonate [PMID 21527772, 23649840]; methylmercury chloride [PMID 23179753, 28001369]; motexafin gadolinium [PMID 16357179]; nickel atom [PMID 24768652, 25583101]; ochratoxin A [PMID 32905824]; ozone [PMID 32699268]; p-chloromercuribenzoic acid [PMID 26272509, 27188386]; palbociclib [PMID 28620137]; panobinostat [PMID 26272509, 27188386]; paracetamol [PMID 17562736, 21420995, 25458485, 25704631, 26497421, 26690555]; perfluorooctanoic acid [PMID 26879310]; phenylarsonic acid [PMID 19428935]; phenylmercury acetate [PMID 26272509, 27188386]; potassium chromate [PMID 22079256]; pyrrolizidine alkaloid [PMID 26100227]; quercetin [PMID 17639512, 21632981]; sarin [PMID 19522546]; senecionine [PMID 26100227]; silicon dioxide [PMID 25351596]; sunitinib [PMID 31533062]; tanespimycin [PMID 31370342]; temozolomide [PMID 31758290]; thapsigargin [PMID 22378314, 29453283]; theophylline [PMID 18951874].
GLS is affected by thimerosal [PMID 27188386]; trichostatin A [PMID 24935251, 26272509, 27188386, 28542535]; troglitazone [PMID 19140230]; tunicamycin [PMID 22378314]; urethane [PMID 28818685]; valproic acid [PMID 23179753, 24383497, 24935251, 25979313, 26272509, 27188386 and 1 more]; volatile organic compound [PMID 32699268]; vorinostat [PMID 26272509]; zinc acetate [PMID 16357179].